One subsystem of OptFlux repository model iWV1314, a genome-scale metabolic model of an organism that the file does not name: 9 reactions and 8 genes.

- zymosterol_C27H44O → cholesta-7,24-dien-3?-ol in the cytosol. Cholestenol delta-isomerase (EC 5.3.3.5), encoded by AO090026000084.
- cholesta-7,24-dien-3?-ol + NADPH_C21H30N7O17P3 → 5alpha-cholest-7-en-3beta-ol_C27H46O + NADP(+)_C21H28N7O17P3 in the cytosol. Delta-24-sterol reductase (EC 1.3.1.72), no gene assigned.
- 5alpha-cholest-7-en-3beta-ol_C27H46O + oxygen + NADH_C21H29N7O14P2 → H2O_H2O + cholesta-5,7-dien-3beta-ol_C27H44O + NAD(+)_C21H27N7O14P2 in the cytosol. Sterol delta 5,6-desaturase (EC 1.3.3.2), encoded by AO090005001107.
- cholesta-5,7-dien-3beta-ol_C27H44O + NADPH_C21H30N7O17P3 → NADP(+)_C21H28N7O17P3 + cholesterol_C27H46O in the cytosol. 7-dehydrocholesterol reductase (EC 1.3.1.21), encoded by AO090003000792.
- cholesterol_C27H46O + acyl CoAs → cholesterol esters_C28H45O2R + coenzyme A_C21H36N7O16P3S in the cytosol. Sterol o-acyltransferase (EC 2.3.1.26), encoded by AO090009000480.
- 5alpha-cholest-7-en-3beta-ol_C27H46O + oxygen + NADH_C21H29N7O14P2 → H2O_H2O + cholesta-5,7-dien-3beta-ol_C27H44O + NAD(+)_C21H27N7O14P2 in the cytosol. Sterol delta 5,6-desaturase (EC 1.3.3.2), encoded by AO090103000138.
- 5alpha-cholest-7-en-3beta-ol_C27H46O + oxygen + NADH_C21H29N7O14P2 → H2O_H2O + cholesta-5,7-dien-3beta-ol_C27H44O + NAD(+)_C21H27N7O14P2 in the cytosol. Sterol delta 5,6-desaturase (EC 1.3.3.2), encoded by AO090701000022.
- zymosterol_C27H44O → cholesta-7,24-dien-3?-ol in the cytosol. Cholestenol delta-isomerase (EC 5.3.3.5), encoded by ZY097910.
- zymosterol_C27H44O → cholesta-7,24-dien-3?-ol in the cytosol. Cholestenol delta-isomerase (EC 5.3.3.5), encoded by AO090005001216.

Subsystem: Cholesterol Metabolism